MNXR140098: L-lactate dehydrogenase (cytochrome)

Reaction: (S)-lactate (MNXM1371363) + 2 an oxidized c-type cytochrome (MNXM230) = 2 H(+) (MNXM1) + pyruvate (MNXM23) + 2 a reduced c-type cytochrome (MNXM731959)
Mass and charge balanced.
Compounds:
- (S)-lactate (MNXM1371363; chebi:16651), C3H5O3, charge -1, SMILES C[C@H](O)C(=O)[O-]
- an oxidized c-type cytochrome (MNXM230; metacycM:Cytochromes-C-Oxidized), C34H32FeN4O4S2*2, charge -1, SMILES [*]SC(C)C1=C(C)C2=CC3=C(C(C)S[*])C(C)=C4C=C5C(C)=C(CCC(=O)[O-])C6=[N+]5[Fe-]5(N7C(=CC1=[N+]25)C(C)=C(CCC(=O)[O-])C7=C6)N43
- H(+) (MNXM1; mnx:PROTON), H, charge 1, SMILES [H+]
- pyruvate (MNXM23; chebi:15361), C3H3O3, charge -1, SMILES CC(=O)C(=O)[O-]
- a reduced c-type cytochrome (MNXM731959; metacycM:Cytochromes-C-Reduced), C34H32FeN4O4S2*2, charge -2, SMILES [*]SC(C)C1=C(C)C2=CC3=C(C(C)S[*])C(C)=C4C=C5C(C)=C(CCC(=O)[O-])C6=[N+]5[Fe-2]5(N7C(=CC1=[N+]25)C(C)=C(CCC(=O)[O-])C7=C6)N43
EC numbers: 1.1.2.3 (L-lactate dehydrogenase (cytochrome))

The same reaction in each source database:
- MetaCyc L-LACTATE-DEHYDROGENASE-CYTOCHROME-RXN: (S)-lactate + 2 an oxidized c-type cytochrome => pyruvate + 2 a reduced c-type cytochrome + 2 H+
